Type: protein
Organism: Homo sapiens

Curated causal relations that act on it:
1. CIB2 (Calcium and integrin-binding family member 2) up-regulates the activity of [this protein] by binding.
  Evidence (PMID 28663585; Mus musculus, hair cell): Furthermore, we report that calcium and integrin-binding protein 2 binds to the components of the hair cell mechanotransduction complex, TMC1 and [this protein], and these interactions are disrupted by deafness-causing Cib2 mutations. We conclude that calcium and integrin-binding protein 2 is required for normal operation of the mechanotransducer channels and is involved in limiting the growth of transducing stereocilia.
2. PCDH15 (Protocadherin-15) up-regulates the activity of [this protein] by binding.
  Evidence (PMID 25114259; Homo sapiens, HEK-293 cell, inner ear): Although several studies show that the tip links, composed of PCDH15 and CDH23, are required for normal mechanotransduction, it is unclear how they are coupled to the transduction machinery. Likewise, it has been demonstrated that the transmembrane channel-like proteins TMC1 and [this protein] are required for mechanosensitive responses in hair cells, but how they interact with other components of the mechanotransduction complex is not known. Here, we show that TMC1 and [this protein] can interact with PCDH15, thereby establishing a critical connection between the tip link and these putative components of the mechanotransduction channel in hair cells.

Regulated entity: TMC2
Identifier: Q8TDI7
Protein name: Transmembrane channel-like protein 2